tetratricopeptide repeat protein 27
KEGG ortholog K24935
Symbol: TTC27

[Functional classification]
  KEGG Orthology (KO) > Brite Hierarchies > Protein families: signaling and cellular processes > Domain-containing proteins not elsewhere classified
  Domain-containing proteins not elsewhere classified > Other domain-containing proteins > Tetratricopeptide repeat-containing proteins

[Genes in model organisms]
  Homo sapiens (human): TTC27
  Mus musculus (house mouse): Ttc27
  Drosophila melanogaster (fruit fly): CG5290
  Caenorhabditis elegans (nematode): trd-1
  Saccharomyces cerevisiae (budding yeast): EMW1
  Arabidopsis thaliana (thale cress): AT5G37130
  Rattus norvegicus (rat): Ttc27
  Danio rerio (zebrafish): ttc27
  Schizosaccharomyces pombe (fission yeast): ceo5
  Oryza sativa japonica (Japanese rice): 4343142

[Cross-references]
  COG: COG0457

[References]
  Hughes S et al. The C. elegans TPR Containing Protein, TRD-1, Regulates Cell Fate Choice in the Developing Germ Line and Epidermis. PLoS One 9:e114998 (2014) doi:10.1371/journal.pone.0114998
